Protoheme biosynthesis in Yersinia pestis bv. Antiqua (strain Antiqua)

Class: Porphyrin-containing compound metabolism

Sub-pathway: protoheme from protoporphyrin-IX
Step 1 of 1: Ferrochelatase, gene hemH (YPA_2610), UniProt Q1C4Q0, EC 4.98.1.1
  heme b + 2 H(+) = protoporphyrin IX + Fe(2+) [RHEA:22584]
  Location: Cytoplasm
  Evidence for the pathway: by sequence model
